Possible Homo sapiens genes, matched automatically to the figure's text: ATM, BRCA2, BRCA1, RAD51

Caption: Mechanism by which resveratrol promotes DNA double-strand break repair through regulation of the HR pathway
Paper: Multi-target modulation of the homologous recombination pathway by resveratrol promotes DNA damage repair in POI: integrated network pharmacology, molecular dynamics simulation, and experimental validation. Zhaoyang Yu, et al. Int J Surg. 2026 Apr;112(4). PMC13105495, F14
Pathway figure: Multi-target modulation of the homologous recombination pathway by resveratrol promotes DNA damage repair in POI: integrated network pharmacology, molecular dynamics simulation, and experimental validation
